spok (ZFIN:ZDB-GENE-070117-2387)
Organism: Danio rerio
Type: Gene Ontology causal activity model

Annotated activities:
- ZDB-GENE-070117-2387 acts causally upstream of or within ear morphogenesis [PMID 9007244]
- ZDB-GENE-070117-2387 acts causally upstream of or within otolith development [PMID 9007244]